TAF6L: pathway-derived functional interactions
Reactome functional interaction network. Organism: Homo sapiens.

TAF6L is acted on by [expression control] USF1, USF2.
TAF6L is functionally linked, without direction, to [same complex] ATXN7, ATXN7L3, ENY2, KAT2A, SAP130, SGF29, SUPT20H, SUPT3H, SUPT7L, TADA1, TADA2B, TADA3, TAF10, TAF12, TAF5L, TAF9, TRRAP, USP22.